Organism: Homo sapiens

Regulation collected from pathway and interaction resources:
Binding partners, no direction known: [this gene product] [HINT, HuRI, IntAct; PMID 26682037, 25416956, 32296183]; HSPB3 [HPRD, SPIKE; PMID 16169070]

Intercellular roles and location: intracellular

Target: BBOX1
Identifier: O75936
Protein name: Gamma-butyrobetaine dioxygenase